Pathway figure: Myosin 1g and 1f: A Prospective Analysis in NK Cell Functions
Paper: Myosin 1g and 1f: A Prospective Analysis in NK Cell Functions. David Cruz-Zárate, et al. Front Immunol. 2021;12:760290. PMC8712487, F2
Automatic matches of the figure's words to Homo sapiens gene names (unchecked): ISG15, MYO1G, MYO1F, ICAM1

Caption: Summary of the possible functions of Myo1g and Myo1f in the NK cell. It is suggested that the interaction of Myo1f with 3BP2 causes the activation of Cdc42 through Vav1 (1). On the other hand, reduced interaction Myo1f and 3BP2 causes a decreased activation of Vav1 and, in turn, lower activation of Cdc42 (2). Consequently, less actin is polymerized during the secretion of cytotoxic granules (3), protrusions formation (4), and cytokine secretion. The participation of Myo1g and Myo1f is also essential, regulating the membrane tension. Furthermore, Myo1f deficiency causes defects in β1, β2, β7 integrins expression (5). Moreover, Myo1g-deficient B cells show lower LFA-1 membrane expression, probably due to defects in recycling (6) similar to the ones present in CD44. A decrease in LFA-1 at the cytotoxic synapse (7) will impair cytotoxic activity. Additionally, a lower amount of LFA-1 in the membrane would cause a lower interaction with ISG15 and defects in Src family kinases signaling (8), which induces the secretion of cytokines and IFN-γ, also mediated by Cdc42 (9). Therefore, it would be possible that the interaction of Myo1f and 3BP2 (10) could regulate Src; however, none of these interactions have been proven in NK cells. Finally, membrane tension negatively regulates actin polymerization through the PLD2-mTORC2 pathway (11). Thus, both Myo1g and Myo1f could regulate NK cell membrane tension and, consequently, mechano-transduction. Created with BioRender.com.
